ykgMO
Escherichia coli K-12 MG1655, RegulonDB 14.5

Location: 312374-312777, reverse strand
Promoter sequences: the transcription start is the capital letter

Genes in order:
1. ykgM (b0296): 50S ribosomal subunit protein L31B
2. ykgO (b4506): 50S ribosomal subunit protein L36B

Transcription units:
- ykgM, ykgO, from promoter ykgMp (sigma70), start -28 from ykgM, sequence ccacaaagagtcacagggattgagtgttgaaatgatccggatgagcatgtatctttatggTtatgttataacataacaggt; repressed by Zur-Zn2+. Strong evidence, PMID 19734316.
